Operon: tpx
Organism: Escherichia coli K-12 MG1655
Source: RegulonDB 14.5
Location: 1388305-1388811, reverse strand
Promoter sequences: the transcription start is the capital letter

Genes in order:
1. tpx (b1324): lipid hydroperoxide peroxidase

Transcription units:
- tpx, from promoter tpxp (sigma70), start -33 from tpx, sequence ctgcggattaagcgcaaatagcgtttgctgtgttattgacagttagcataaactaggtgtGacgttaactatatgtaaaca; repressed by ArcA-phosphorylated, FNR. Strong evidence, PMID 8630014.
